One subsystem of OptFlux repository model iVW583, a genome-scale metabolic model of an organism that the file does not name: 9 reactions and 8 genes.

reaction | equation | compartment | EC | gene rule | PMID
homoserine O-acetyltransferase | ACCOA + HSER -> COA + OAHSER | cytoplasm | 2.3.1.31 | Contig1854.orf6 | -
cysteine synthase | ASER + H2S -> AC + CYS | cytoplasm | 2.5.1.47 | Contig1916.orf7 | -
cystathionine gamma-synthase | CYS + OSLHSER -> LLCT + SUCC | cytoplasm | 2.5.1.48 | Contig2006.orf9 | -
cysteine synthase | ASER + H2S -> AC + CYS | cytoplasm | 2.5.1.47 | Contig2006.orf13 | -
cysteine synthase | ASER + H2S -> AC + CYS | cytoplasm | 2.5.1.47 | Contig2120.orf7 | -
sulfate adenylyltransferase | ATP + SLF -> APS + PPI | cytoplasm | 2.7.7.4 | Contig1542.orf3 | -
adenylyl-sulfate kinase | APS + ATP -> ADP + PAPS | cytoplasm | 2.7.1.25 | Contig1542.orf4 | -
phosphoadenylyl-sulfate reductase (thioredoxin) | APS + RTHIO -> AMP + OTHIO + SO3 | cytoplasm | 1.8.4.8 | Contig1839.orf3 | -
sulfate adenylyltransferase | ATP + SLF -> APS + PPI | cytoplasm | 2.7.7.4 | Contig1542.orf4 | -

Subsystem: Sulfur metabolism